Possible Homo sapiens genes, matched automatically to the figure's text: ARF4, PIN1

Caption: The shoot apical meristem gene regulatory network. (A) The pluripotency regulatory module (Module 1). KNOX I TFs (principally STM) repress the expression of the differentiation-promoting CIN-TCP TFs (part of the organ formation module; Module 3) in the SAM, thereby preventing cellular differentiation. STM promotes cytokinin biosynthesis which promotes cell proliferation via the CYCD3 pathway, and promotion of WUS expression in the stem cell maintenance module (Module 2). STM also promotes organ boundary formation via regulation of CUC1 and the CUC1-targeting microRNA, miR164C. STM directly regulates PLT7, which in association with other PLT factors, regulates cell division and the control of phyllotaxis via regulation of auxin levels. (B) The stem cell maintenance module (Module 2). WUS expression is induced by cytokinin and WUS acts to dampen cytokinin signalling via promotion of ARR-A expression. WUS activates CLV3 expression in the CZ stem cells, either as a monomer or dimerised with STM. The ability of WUS to activate CLV3 expression in the OC is reduced due to its homodimerisation or dimerisation with HAM. WUS represses auxin signalling and differentiation factors such as AS2 (part of the organ formation module) in the SAM. (C) The lateral organ formation module (Module 3). STM and other KNOX I genes are repressed by several factors, including CIN-TCPs, ARFs, FIL, AS1 and AS2, which promote organ primordium formation. CIN-TCPs act with KNOX II TFs to promote leaf differentiation and repress serration/leaflet formation via the CUC1-KNOX I module, which regulates auxin accumulation with PIN proteins. Factors in red are primarily involved with pluripotency, factors in orange are primarily involved in stem cell maintenance and factors in green are primarily involved in lateral organ formation. Positive regulation of gene expression is represented by arrow heads. Negative regulation is represented by flat heads
Paper: Big data approaches to understanding gene regulatory networks in the shoot apical meristem and de novo shoot regeneration. Jack H. Carpenter, et al. Front Plant Sci. 2026 May 28;17(NA). PMC13253680, F2
Pathway figure: Shoot apical meristem gene regulatory network
